Caption: Flavonoid phytoalexin and anthocyanidin biosynthetic pathway (Kawahigashi et al., ; Liu et al., ). Genes highlighted in red and products circled were quantified in this study.
Paper: The wheat Lr34 multipathogen resistance gene confers resistance to anthracnose and rust in sorghum. Wendelin Schnippenkoetter, et al. Plant Biotechnol J. 2017 Nov;15(11):1387-1396. PMC5633760, F5
Pathway figure: Flavonoid phytoalexin and anthocyanidin biosynthetic pathway (Kawahigashi et al., ; Liu et al., )
